A logical model

Compartments: cell; ext

Species
- RPO2: in cell; initial 0; levels 0-1
- Oxygen: in ext; initial 1; levels 0-1. STATE 0:[0.0,0.0] STATE 1:]0.0,+inf]
- Tc2: in cell; initial 0; levels 0-1. STATE 0:[0,0] STATE 1:]0,10.5]
- Carbon1: in ext; initial 0; levels 0-1. STATE 0:[0,0] STATE 1:]0,+inf]
- RPcl: in cell; initial 0; levels 0-1
- Rres: in cell; initial 0; levels 0-1. STATE 0:[0,0] STATE 1:]0,+inf]

Logical rules
- RPO2: level 1 if Oxygen < 1; otherwise 0
   inputs: Oxygen (activates)
- Tc2: level 1 if RPcl < 1; otherwise 0
   inputs: RPcl (activates)
- RPcl: level 1 if Carbon1 >= 1; otherwise 0
   inputs: Carbon1 (activates)
- Rres: level 1 if RPO2 < 1; otherwise 0
   inputs: RPO2 (activates)

This is regulatory_network (SBML model, repository KoushikiDasgupta/Constraint-based-modelling-of-metabolic-regulatory-networks).